Data on one enzyme class from the literature (BRENDA) (part 11 of 28)
Reaction: An aryl dialkyl phosphate + H2O = dialkyl phosphate + an aryl alcohol

KM (continued):
- 0.107 mM for diethyl-paraoxon (recombinant enzyme mutant C258L/I261F/W263A, pH 8.5, 25°C, with 0.025% SDS); Saccharolobus solfataricus [Del Giudice 2016]
- 0.11 mM for dibutyl 2,2,3,3-tetrafluorobutyl phosphate (pH 9.0, 25°C); Sphingobium sp. TCM1 [Bigley 2019]
- 0.12 mM for 4-acetylphenyl cyclohexyl methyl (S)-phosphate (pH 8.5, 30°C); Sphingobium sp. TCM1 [Bigley 2018]
- 0.12 mM for methyl parathion (25°C, pH 9.0); Saccharolobus solfataricus [Hiblot 2012b]
- 0.12 mM for paraoxon (pH 8.0, 37°C, recombinant His6-tagged wild-type OPH); Escherichia coli [Cho 2006]
- 0.12 mM for paraoxon (pH 8.0, recombinant genetic variant G1C4); Homo sapiens [Aharoni 2004]
- 0.12 mM for paraoxon (wild-type enzyme, pH 9.0, 25°C); Brevundimonas diminuta [Grimsley 2005]
- 0.13 mM for 4-acetylphenyl (S)-2-methylpropyl methylphosphonate (pH 9.0, 30°C, recombinant mutant A80V/I106C/F132V/K185R/H254Q/H257Y/I274N); Brevundimonas diminuta [Bigley 2015]
- 0.131 mM for chlorpyrifos (recombinant wild type enzyme, in 0.1 M Tris-HCl (pH 8.5), 2 M NaCl, and 2 mM CaCl2); Homo sapiens [Stevens 2008]
- 0.132 mM for paraoxon (25°C, pH not specified in the publication, mutant enzyme E14K/Y34Q); Sulfolobus islandicus [Hiblot 2012a]
- 0.138 mM for methyl paraoxon (pH 8.5, 70°C, Mn2+-containing enzyme); Sulfolobus acidocaldarius [Porzio 2013]
- 0.14 mM for chlorpyrifos (pH 8.0, 37°C, genetic variant B3561); Escherichia coli K-12 [Cho 2004]
- 0.14 mM for dibutyl phenyl phosphate (pH and temperature not specified in the publication); Sphingobium sp. TCM1 [Bigley 2019]
- 0.14 mM for paraoxon (mutant E313A, pH 10.5, 25°C); Homo sapiens [Yeung 2004]
- 0.15 mM for 4-acetylphenyl (R)-2-methylpropyl methylphosphonate (pH 9.0, 30°C, recombinant mutant F132V/H254Q/H257F/S308L); Brevundimonas diminuta [Bigley 2015]
- 0.15 mM for dibutyl 4-nitrophenyl phosphate (pH and temperature not specified in the publication); Sphingobium sp. TCM1 [Bigley 2019]
- 0.15 mM for paraoxon (25°C, pH not specified in the publication, mutant enzyme Y34Q); Sulfolobus islandicus [Hiblot 2012a]
- 0.15 mM for paraoxon (mutant H115W/N133S, pH 10.5, 25°C); Homo sapiens [Yeung 2004]
- 0.15 mM for S-(2-[di(propan-2-yl)amino]ethyl)O-ethyl methylphosphonothioate (expression mutant A80V/I106V/F132D/K185R/D208G/H257W/I274N/S308L/R319S, pH 8.5, temperature not specified in the publication); Flavobacterium sp. [Jeong 2014]
- 0.153 mM for paraoxon (pH 8.0, 70°C, mutant enzyme W263F); Saccharolobus solfataricus [Merone 2010]
- 0.16 mM for 4-acetylphenyl (R)-2-methylpropyl methylphosphonate (pH 9.0, 30°C, recombinant mutant A80V/F132V/K185R/H254Q/H257Y/I274N/S308L); Brevundimonas diminuta [Bigley 2015]
- 0.16 mM for malathion (25°C, pH 9.0); Saccharolobus solfataricus [Hiblot 2012b]
- 0.16 mM for paraoxon (wild-type, pH 10.5, 25°C); Homo sapiens [Yeung 2004]
- 0.17 mM for dibutyl 3,3-difluorobutyl phosphate (pH 9.0, 25°C); Sphingobium sp. TCM1 [Bigley 2019]
- 0.17 mM for paraoxon (mutant N133S, pH 10.5, 25°C); Homo sapiens [Yeung 2004]
- 0.18 mM for 4-acetylphenyl (R)-2-methylpropyl methylphosphonate (pH 9.0, 30°C, recombinant mutant I106C/F132V/H254Q/H257F/S308L); Brevundimonas diminuta [Bigley 2015]
- 0.18 mM for 4-acetylphenyl (S)-2-methylpropyl methylphosphonate (pH 9.0, 30°C, recombinant mutant A80V/I106C/F132V/K185R/H254Q/H257Y/I274N); Brevundimonas diminuta [Bigley 2015]
- 0.18 mM for 4-acetylphenyl (S)-2-methylpropyl methylphosphonate (pH 9.0, 30°C, recombinant mutant A80V/I106G/F132V/K185R/H254Q/H257Y/I274N/S308L); Brevundimonas diminuta [Bigley 2015]
- 0.18 mM for paraoxon (mutant G11A and mutant G11S, pH 10.5, 25°C); Homo sapiens [Yeung 2004]
- 0.187 mM for phosmet (pH 7.2, 25°C); Purpureocillium lilacinum [Liu 2004]
- 0.19 mM for 4-acetylphenyl (S)-2-methylpropyl methylphosphonate (pH 9.0, 30°C, recombinant mutant I106C/F132V/H254Q/H257F); Brevundimonas diminuta [Bigley 2015]
- 0.19 mM for 4-acetylphenyl (S)-2-methylpropyl methylphosphonate (pH 9.0, 30°C, recombinant mutant I106C/F132V/H254Q/H257F/S308L); Brevundimonas diminuta [Bigley 2015]
- 0.19 mM for chlorpyrifos (pH 8.0, 37°C, genetic variant 22A11); Escherichia coli K-12 [Cho 2004]
- 0.19 mM for paraoxon (mutant E314A and mutant G11C, pH 10.5, 25°C); Homo sapiens [Yeung 2004]
- 0.19 mM for paraoxon (pH 10.5, 25°C, mutant enzyme H115W/N133S); Homo sapiens [Yeung 2005]
- 0.2 mM for 4-acetylphenyl (S)-2-methylpropyl methylphosphonate (pH 9.0, 30°C, recombinant mutant I106G/F132V/H254Q/H257F/S308L); Brevundimonas diminuta [Bigley 2015]
- 0.2 mM for 7-diethylphospho-6,8-difluor-4-methylumbelliferyl (pH 8.0, 37°C, recombinant isozyme L55Q192 PON1); Homo sapiens [Soukharev 2004]
- 0.2 mM for O-ethyl S-2-diisopropylaminoethyl methylphosphonothiolate (mutant enzyme Q192R, in 20 mM Tris-HCl with 1 mM CaCl2 (pH 7.4), at 25°C); Homo sapiens [Kanamori-Kataoka 2009]
- 0.2 mM for O-ethyl S-2-diisopropylaminoethyl methylphosphonothiolate (wild type enzyme, in 20 mM Tris-HCl with 1 mM CaCl2 (pH 7.4), at 25°C); Homo sapiens [Kanamori-Kataoka 2009]
- 0.205 mM for methyl paraoxon (pH 8.0, 70°C, recombinant enzyme); Saccharolobus solfataricus [Merone 2005]
- 0.21 mM for methylparathion (pH 9.0, 20°C, native OPH); Brevundimonas diminuta [Votchitseva 2006a]
- 0.21 mM for sarin (wild type enzyme, in 20 mM Tris-HCl with 1 mM CaCl2 (pH 7.4), at 25°C); Homo sapiens [Kanamori-Kataoka 2009]
- 0.22 mM for chlorpyrifos (pH 8.0, 37°C, genetic variant B1368); Escherichia coli K-12 [Cho 2004]
- 0.23 mM for 4-acetylphenyl (R)-2-methylpropyl methylphosphonate (pH 9.0, 30°C, recombinant mutant A80V/I106C/F132V/K185R/H254Q/H257Y/I274N/S308L); Brevundimonas diminuta [Bigley 2015]
- 0.23 mM for 4-acetylphenyl (S)-2-methylpropyl methylphosphonate (pH 9.0, 30°C, recombinant mutant A80V/I106C/F132V/K185R/H254Q/H257Y/I274N/S308L); Brevundimonas diminuta [Bigley 2015]
- 0.236 mM for demeton-S (pH 7.2, 25°C); Purpureocillium lilacinum [Liu 2004]
- 0.24 mM for 4-acetylphenyl (S)-2-methylpropyl methylphosphonate (pH 9.0, 30°C, recombinant mutant I106G/F132V/H254Q/H257F); Brevundimonas diminuta [Bigley 2015]
- 0.24 mM for diethyl 4-acetophenyl phosphate (pH and temperature not specified in the publication); Sphingobium sp. TCM1 [Bigley 2019]
- 0.246 mM for methyl paraoxon (recombinant wild type enzyme, in 100 mM sodium phosphate buffer (pH 7.0), at 60°C); Saccharolobus solfataricus [Park 2008]
- 0.25 mM for diethyl 3-fluoro-4-nitrophenyl phosphate (pH and temperature not specified in the publication); Sphingobium sp. TCM1 [Bigley 2019]
- 0.25 mM for methyl 4-nitrophenyl phenyl (S)-phosphate (pH 8.5, 30°C); Sphingobium sp. TCM1 [Bigley 2018]
- 0.25 mM for paraoxon (pH 10.5, 25°C, wild-type enzyme); Homo sapiens [Yeung 2005]
- 0.26 mM for chlorpyrifos (pH 8.0, 37°C, wild-type enzyme); Escherichia coli K-12 [Cho 2004]
- 0.26 mM for paraoxon (Zn2+-PTE, at pH 8.5 and 30°C); Brevundimonas diminuta [Carletti 2009]
- 0.261 mM for methyl paraoxon (25°C, pH 9, mutant enzyme Y34Q); Sulfolobus islandicus [Hiblot 2012a]
- 0.27 mM for chlorpyrifos (pH 8.0, 37°C, genetic variant A1467); Escherichia coli K-12 [Cho 2004]
- 0.27 mM for diethyl 3-fluorophenyl phosphate (pH and temperature not specified in the publication); Sphingobium sp. TCM1 [Bigley 2019]
- 0.27 mM for methyl paraoxon (at 35°C, pH 9.0); Geobacillus stearothermophilus [Hawwa 2009]
- 0.27 mM for soman (wild type enzyme, in 20 mM Tris-HCl with 1 mM CaCl2 (pH 7.4), at 25°C); Homo sapiens [Kanamori-Kataoka 2009]
- 0.271 mM for paraoxon (pH 7.4, 37°C, type B paraoxonase); Homo sapiens [Smolen 1991]
- 0.271 mM for paraoxon (pH 8.0, 25°C, enzyme from phenotype B blood plasma); Homo sapiens [Gan 1991]
- 0.272 mM for methyl parathion (25°C, pH 9); Sulfolobus islandicus [Hiblot 2012a]
- 0.272 mM for paraoxon (pH 8.0, 70°C, mutant enzyme Y97W/W263F); Saccharolobus solfataricus [Merone 2010]
- 0.278 mM for methyl paraoxon (pH 8.3, 25°C); Sulfolobus acidocaldarius [Bzdrenga 2014]
- 0.29 mM for malathion (mutant enzyme G60V/A80V/I106V/F132D/K185R/D208G/H257W/I274N/F306V/R319S, in 50 mM HEPES buffer, pH 7.5, at pH, 25°C); Flavobacterium sp. [Schofield 2010]
- 0.29 mM for paraoxon; Homo sapiens [Gonzalo 1998]
- 0.29 mM for paraoxon (37°C, pH 10.0); Homo sapiens [Gonzalo 1998]
- 0.29 mM for paraoxon (native enzyme, in 50 mM borate buffer (pH 8.5, 0.1 mM CoCl2), at 25°C); Brevundimonas diminuta [Trovaslet-Leroy 2011]
- 0.3 mM for diethyl 4-chlorophenyl thiophosphate (recombinant wild-type enzyme bound to Cd2+, pH 9.0, 30°C); Brevundimonas diminuta [Aubert 2004]
- 0.3 mM for paraoxon (mutant enzyme H257L, in 20 mM CHES buffer (pH 9.0) at 25°C); Brevundimonas diminuta [Reeves 2008]
- 0.31 mM for 4-acetylphenyl (S)-2-methylpropyl methylphosphonate (pH 9.0, 30°C, recombinant mutant I106G/F132V/H254Q/H257Y/A270V/L272M/I274N/S308L); Brevundimonas diminuta [Bigley 2015]
- 0.31 mM for 4-acetylphenyl cyclohexyl methyl (R)-phosphate (pH 8.5, 30°C); Sphingobium sp. TCM1 [Bigley 2018]
- 0.31 mM for paraoxon (pH 8.5, 25°C, wild-type enzyme); Homo sapiens [Yeung 2005]
- 0.32 mM for diethyl 4-nitrophenyl phosphate (pH and temperature not specified in the publication); Sphingobium sp. TCM1 [Bigley 2019]
- 0.32 mM for paraoxon (pH 8.5, 70°C, Mn2+-containing enzyme); Sulfolobus acidocaldarius [Porzio 2013]
- 0.325 mM for diethyl-paraoxon (recombinant enzyme mutant C258L/I261F/W263A, pH 8.5, 65°C, with 0.025% SDS); Saccharolobus solfataricus [Del Giudice 2016]
- 0.33 mM for malathion (25°C, pH 9); Sulfolobus islandicus [Hiblot 2012a]
- 0.34 mM for diethyl 4-nitrophenyl phosphate (recombinant wild-type enzyme bound to Zn2+, pH 9.0, 30°C); Brevundimonas diminuta [Aubert 2004]
- 0.34 mM for paraoxon (Co2+-PTE mutant H123N, at pH 8.5 and 30°C); Brevundimonas diminuta [Carletti 2009]
- 0.345 mM for ethyl phenyl parathion; Pimelobacter simplex [Mulbry 2000]
- 0.345 mM for paraoxon (surface-displayed recombinant enzyme from fresh cells, in 50 mM CHES/CoCl2 buffer, pH 9.0, with 0.05 mM CoCl2, at 37°C); Flavobacterium sp. [Chungjatupornchai 2008]
- 0.347 mM for paraoxon (surface-displayed recombinant enzyme from freeze-thawed cells, in 50 mM CHES/CoCl2 buffer, pH 9.0, with 0.05 mM CoCl2, at 37°C); Flavobacterium sp. [Chungjatupornchai 2008]
- 0.35 mM for (S)-[2-[di(propan-2-yl)amino]ethyl] O,O-diethyl phosphorothioate (pH 9.0, 30°C, recombinant mutant A80V/F132V/K185R/H254Q/H257Y/I274N); Brevundimonas diminuta [Bigley 2015]
- 0.351 mM for malathion (pH 7.2, 25°C); Purpureocillium lilacinum [Liu 2004]
- 0.36 mM for 4-acetylphenyl (R)-2-methylpropyl methylphosphonate (pH 9.0, 30°C, recombinant mutant H254Q/H257F); Brevundimonas diminuta [Bigley 2015]
- 0.36 mM for methyl parathion (pH 9.1, 37°C, recombinant enzyme in presence of Co2+); Agrobacterium tumefaciens [Jackson 2006]
- 0.36 mM for paraoxon (Co2+-PTE mutant H123I, at pH 8.5 and 30°C); Brevundimonas diminuta [Carletti 2009]
- 0.38 mM for diethyl-paraoxon (recombinant enzyme mutant C258L/I261F/W263A, pH 8.5, 25°C); Saccharolobus solfataricus [Del Giudice 2016]
- 0.39 mM for diethyl 2,4-difluorophenyl phosphate (pH and temperature not specified in the publication); Sphingobium sp. TCM1 [Bigley 2019]
- 0.39 mM for paraoxon (Co2+-PTE mutant H123A, at pH 8.5 and 30°C); Brevundimonas diminuta [Carletti 2009]
- 0.4 mM for paraoxon; Rattus norvegicus [Gil 1993a]
- 0.4 mM for paraoxon (37°C, pH 7.4); Rattus norvegicus [Gil 1993a]
- 0.4 mM for paraoxon (Co2+-PTE, at pH 8.5 and 30°C); Brevundimonas diminuta [Carletti 2009]
- 0.41 mM for 4-acetylphenyl (R)-2-methylpropyl methylphosphonate (pH 9.0, 30°C, recombinant mutant A80V/I106G/F132V/K185R/H254Q/H257Y/I274N/S308L); Brevundimonas diminuta [Bigley 2015]
- 0.41 mM for diethyl 4-chlorophenyl phosphate (pH and temperature not specified in the publication); Sphingobium sp. TCM1 [Bigley 2019]
- 0.41 mM for malathion (wild type enzyme, in 50 mM HEPES buffer, pH 7.5, at pH, 25°C); Flavobacterium sp. [Schofield 2010]
- 0.41 mM for methyl parathion (pH 9.1, 37°C, recombinant enzyme in absence of Co2+); Agrobacterium tumefaciens [Jackson 2006]
- 0.41 mM for paraoxon (pH 8.0, 70°C, mutant enzyme Y97W/I261F); Saccharolobus solfataricus [Merone 2010]
- 0.42 mM for paraoxon (mutant H115W, pH 10.5, 25°C); Homo sapiens [Yeung 2004]
- 0.43 mM for dibutyl 4-acetophenyl phosphate (pH and temperature not specified in the publication); Sphingobium sp. TCM1 [Bigley 2019]
- 0.43 mM for paraoxon (pH 10.5, 25°C, mutant enzyme H115W); Homo sapiens [Yeung 2005]
- 0.434 mM for parathion (pH 8.3, 25°C); Sulfolobus acidocaldarius [Bzdrenga 2014]
- 0.44 mM for diethyl 4-methoxyphenyl phosphate (pH and temperature not specified in the publication); Sphingobium sp. TCM1 [Bigley 2019]
- 0.44 mM for soman (mutant enzyme Q192R, in 20 mM Tris-HCl with 1 mM CaCl2 (pH 7.4), at 25°C); Homo sapiens [Kanamori-Kataoka 2009]
- 0.46 mM for diethyl pentafluoro-phenyl phosphate (pH and temperature not specified in the publication); Sphingobium sp. TCM1 [Bigley 2019]
- 0.49-2 mM for paraoxon (R192 isoenzyme, at pH 8.0 and 37°C); Homo sapiens [Gencer 2009]
- 0.5 mM for 4-acetylphenyl (S)-2-methylpropyl methylphosphonate (pH 9.0, 30°C, recombinant mutant I106C/F132V/H254Q/H257Y/A270V/L272M/I274N/S308L); Brevundimonas diminuta [Bigley 2015]
- 0.5 mM for diethyl 4-chlorophenyl thiophosphate (recombinant wild-type enzyme bound to Zn2+, pH 9.0, 30°C); Brevundimonas diminuta [Aubert 2004]
- 0.5 mM for dimethyl-paraoxon (pH 8.0, 25°C, recombinant mutant H115W/R192N); Homo sapiens [Aggarwal 2016]
- 0.5 mM for O-isobutyl-S-[2-(diethylamino)ethyl]methylphosphonothioic acid (in 50 mM Tris-HCl buffer, 10 mM CaCl2, pH 7.4); Homo sapiens [Otto 2010]
- 0.5 mM for paraoxon (pH 8.3, activity buffer with 0.01 mM apolipoprotein apoA-I rHDL); Homo sapiens [Gaidukov 2005]
- 0.503 mM for paraoxon (pH 7.4, 37°C, type A paraoxonase); Homo sapiens [Smolen 1991]
- 0.503 mM for paraoxon (pH 8.0, 25°C, enzyme from phenotype A blood plasma); Homo sapiens [Gan 1991]
- 0.51 mM for chlorpyrifos (pH 8.0, 37°C, genetic variant A1030); Escherichia coli K-12 [Cho 2004]
- 0.51 mM for paraoxon (pH 8.0, recombinant genetic variant G3A5); Homo sapiens [Aharoni 2004]
- 0.53 mM for diethyl-paraoxon (pH 10.5, 25°C, recombinant PON1 wild-type enzyme); Homo sapiens [Yun 2017]
- 0.54 mM for paraoxon (pH 8.0, wild-type enzyme); Homo sapiens [Aharoni 2004]
- 0.55 mM for 4-carbamoylphenyl diethyl phosphate (pH and temperature not specified in the publication); Sphingobium sp. TCM1 [Bigley 2019]
- 0.56 mM for paraoxon (isozyme 192R, in 100 mM Tris-HCl (pH 8.5), 1 mM CaCl2, 37°C); Homo sapiens [Bayrak 2011]
- 0.581 mM for ethyl-paraoxon (pH 8.0, 70°C); Vulcanisaeta moutnovskia [Hiblot 2015]
- 0.599 mM for paraoxon (Q192 isoenzyme, at pH 8.0 and 37°C); Homo sapiens [Gencer 2009]
- 0.6 mM for (S)-[2-[di(propan-2-yl)amino]ethyl] O,O-diethyl phosphorothioate (pH 9.0, 30°C, recombinant mutant I106C/F132V/H254Q/H257Y/A270V/L272M/I274N/S308L); Brevundimonas diminuta [Bigley 2015]
- 0.6 mM for diethyl 4-chlorophenyl thiophosphate (recombinant wild-type enzyme bound to Cd2+ and Zn2+, pH 9.0, 30°C); Brevundimonas diminuta [Aubert 2004]
- 0.6 mM for parathion (recombinant wild-type enzyme bound to Cd2+ and Zn2+, pH 9.0, 30°C); Brevundimonas diminuta [Aubert 2004]
- 0.62 mM for 4-acetylphenyl (R)-2-methylpropyl methylphosphonate (pH 9.0, 30°C, recombinant mutant I106C/F132V/H254Q/H257Y/A270V/L272M/I274N/S308L); Brevundimonas diminuta [Bigley 2015]
- 0.62 mM for methyl paraoxon (25°C, pH 9, mutant enzyme E14K/Y34Q); Sulfolobus islandicus [Hiblot 2012a]
- 0.63 mM for diethyl 2-fluoro-4-nitrophenyl phosphate (pH and temperature not specified in the publication); Sphingobium sp. TCM1 [Bigley 2019]
- 0.642 mM for CMP-coumarin (pH 8.3, 25°C); Sulfolobus acidocaldarius [Bzdrenga 2014]
- 0.65 mM for (S)-[2-[di(propan-2-yl)amino]ethyl] O,O-diethyl phosphorothioate (pH 9.0, 30°C, recombinant mutant F132V/H254Q/H257F/S308L); Brevundimonas diminuta [Bigley 2015]
- 0.67 mM for diethyl 4-cyanophenyl phosphate (pH and temperature not specified in the publication); Sphingobium sp. TCM1 [Bigley 2019]
- 0.67 mM for diethyl paraoxon (recombinant enzyme, in 20 mM Tris-HCl buffer, pH 7.4, 1 mM CaCl2, temperature not specified in the publication); Homo sapiens [Valiyaveettil 2011b]
- 0.67 mM for malathion (mutant enzyme A80V/I106V/F132D/K185R/D208G/H257W/I274N/S308L/R319S, in 50 mM HEPES buffer, pH 7.5, at pH, 25°C); Flavobacterium sp. [Schofield 2010]
- 0.7 mM for paraoxon; Homo sapiens [Hernandez 1993]
- 0.71 mM for 4-acetylphenyl (R)-2-methylpropyl methylphosphonate (pH 9.0, 30°C, recombinant mutant I106G/F132V/H254Q/H257Y/A270V/L272M/I274N/S308L); Brevundimonas diminuta [Bigley 2015]
- 0.73 mM for (S)-[2-[di(propan-2-yl)amino]ethyl] O,O-diethyl phosphorothioate (pH 9.0, 30°C, recombinant mutant A80V/F132V/K185R/H254Q/H257Y/I274N/S308L); Brevundimonas diminuta [Bigley 2015]
- 0.74 mM for diethyl 4-nitrophenyl phosphate (recombinant wild-type enzyme bound to Cd2+ and Zn2+, pH 9.0, 30°C); Brevundimonas diminuta [Aubert 2004]
- 0.75 mM for paraoxon (pH 8.0, mutant enzyme H134Q); Homo sapiens [Khersonsky 2006]
- 0.75 mM for paraoxon (pH 8.0, recombinant genetic variant G3G3); Homo sapiens [Aharoni 2004]
- 0.76 mM for (S)-[2-[di(propan-2-yl)amino]ethyl] O,O-diethyl phosphorothioate (pH 9.0, 30°C, recombinant mutant I106C/F132V/H254Q/H257F/S308L); Brevundimonas diminuta [Bigley 2015]
- 0.76 mM for dimethyl 4-nitrophenyl phosphate (pH 8.5, 30°C); Sphingobium sp. TCM1 [Bigley 2018]
- 0.772 mM for diethyl paraoxon (in 20 mM Tris-HCl buffer, pH 7.4, 1 mM CaCl2, temperature not specified in the publication); Homo sapiens [Valiyaveettil 2011b]
- 0.8 mM for (S)-[2-[di(propan-2-yl)amino]ethyl] O,O-diethyl phosphorothioate (pH 9.0, 30°C, recombinant mutant A80V/I106C/F132V/K185R/H254Q/H257Y/I274N/S308L); Brevundimonas diminuta [Bigley 2015]
- 0.8 mM for 4-nitrophenyl diethyl phosphate (pH 8.0); Homo sapiens [Khersonsky 2005]
- 0.8 mM for paraoxon (mutant H115W/R192Q, pH 8.0, 25°C); Homo sapiens [Bajaj 2014]
- 0.8 mM for paraoxon (pH 8.0, recombinant genetic variant G2C2); Homo sapiens [Aharoni 2004]
- 0.8 mM for paraoxon (pH 8.0, recombinant genetic variant G3H9); Homo sapiens [Aharoni 2004]
- 0.8 mM for paraoxon (recombinant enzyme); Homo sapiens [Hu 2009]
- 0.81 mM for diethyl-paraoxon (pH 10.5, 25°C, recombinant PON1-hFc fusion enzyme); Homo sapiens [Yun 2017]
- 0.82 mM for malathion (mutant enzyme G60V/A80V/I106V/F132D/K185R/D208G/H257W/I274N/R319S, in 50 mM HEPES buffer, pH 7.5, at pH, 25°C); Flavobacterium sp. [Schofield 2010]
- 0.86 mM for paraoxon (pH 8.0, wild-type enzyme); Homo sapiens [Khersonsky 2006]
- 0.868 mM for paraoxon (recombinant wild type enzyme, in 0.1 M Tris-HCl (pH 8.5), 2 M NaCl, and 2 mM CaCl2); Homo sapiens [Stevens 2008]
- 0.87 mM for (S)-[2-[di(propan-2-yl)amino]ethyl] O,O-diethyl phosphorothioate (pH 9.0, 30°C, recombinant wild-type enzyme); Brevundimonas diminuta [Bigley 2015]
- 0.889 mM for diethyl paraoxon (in 20 mM Tris-HCl buffer, pH 7.4, 1 mM CaCl2, temperature not specified in the publication); Oryctolagus cuniculus [Valiyaveettil 2011b]
- 0.9 mM for dimethyl-paraoxon (pH 8.0, 25°C, recombinant mutant H115W/R192I); Homo sapiens [Aggarwal 2016]
- 0.9 mM for dimethyl-paraoxon (pH 8.0, 25°C, recombinant mutant H115W/R192K); Homo sapiens [Aggarwal 2016]
- 0.9 mM for dimethyl-paraoxon (pH 8.0, 25°C, recombinant mutants H115W); Homo sapiens [Aggarwal 2016]
- 0.9 mM for paraoxon (mutant H115W, pH 8.0, 25°C); Homo sapiens [Bajaj 2014]
- 0.9 mM for paraoxon (mutant H115W/R192K, pH 8.0, 25°C); Homo sapiens [Bajaj 2014]
- 0.9 mM for paraoxon (pH 8.3, activity buffer); Homo sapiens [Gaidukov 2005]
- 0.9 mM for paraoxon (pH 8.3, activity buffer with 0.1% tergitol); Homo sapiens [Gaidukov 2005]
- 0.91 mM for 2-fluoro 4-nitrophenyl diethyl phosphate (pH 8.0); Homo sapiens [Khersonsky 2005]
- 0.94 mM for paraoxon (wild type enzyme, in 50 mM Tris-HCl with 1 mM CaCl2 (pH 7.4), at 25°C); Homo sapiens [Kanamori-Kataoka 2009]
- 0.95 mM for diethyl 2,4,6-trifluorophenyl phosphate (pH and temperature not specified in the publication); Sphingobium sp. TCM1 [Bigley 2019]
- 0.96 mM for paraoxon (isozyme 192Q, in 100 mM Tris-HCl (pH 8.5), 1 mM CaCl2, 37°C); Homo sapiens [Bayrak 2011]
- 1 mM for (S)-[2-[di(propan-2-yl)amino]ethyl] O,O-diethyl phosphorothioate (pH 9.0, 30°C, recombinant mutant F132V/H254Q/H257F); Brevundimonas diminuta [Bigley 2015]
- 1 mM for methyl 4-[(diethoxyphosphoryl)oxy]benzoate (pH and temperature not specified in the publication); Sphingobium sp. TCM1 [Bigley 2019]
- 1.01 mM for paraoxon; Homo sapiens [Hernandez 1993]
- 1.047 mM for paraoxon (intracellular-expressed recombinant enzyme from fresh cells, in 50 mM CHES/CoCl2 buffer, pH 9.0, with 0.05 mM CoCl2, at 37°C); Flavobacterium sp. [Chungjatupornchai 2008]
- 1.051 mM for paraoxon (intracellular expressed recombinant enzyme from freeze-thawed cells, in 50 mM CHES/CoCl2 buffer, pH 9.0, with 0.05 mM CoCl2, at 37°C); Flavobacterium sp. [Chungjatupornchai 2008]
- 1.1 mM for cyclohexyl methyl 4-nitrophenyl (R)-phosphate (pH 8.5, 30°C); Sphingobium sp. TCM1 [Bigley 2018]
- 1.1 mM for diethyl 2,6-difluoro-4-nitrophenyl phosphate (pH and temperature not specified in the publication); Sphingobium sp. TCM1 [Bigley 2019]
- 1.1 mM for diethyl phenyl phosphate (pH and temperature not specified in the publication); Sphingobium sp. TCM1 [Bigley 2019]
- 1.1 mM for dimethyl-paraoxon (pH 8.0, 25°C, recombinant mutant H115W/R192S); Homo sapiens [Aggarwal 2016]
- 1.1 mM for paraoxon (70°C, pH not specified in the publication); Sulfolobus islandicus [Hiblot 2012a]
- 1.1 mM for paraoxon (pH 8.0, recombinant genetic variant G1B11); Homo sapiens [Aharoni 2004]
- 1.1-8.9 mM for Tabun; Rattus norvegicus [Little 1989]
- 1.16 mM for malathion (mutant enzyme A80V/I106V/F132D/K185R/D208G/H257W/I274N/R319S, in 50 mM HEPES buffer, pH 7.5, at pH, 25°C); Flavobacterium sp. [Schofield 2010]
- 1.18 mM for paraoxon (pH 8.0, mutant enzyme H115Q/H134Q); Homo sapiens [Khersonsky 2006]
- 1.2 mM for (S)-[2-[di(propan-2-yl)amino]ethyl] O,O-diethyl phosphorothioate (pH 9.0, 30°C, recombinant mutant I106C/F132V/H254Q/H257Y/A270V/L272M/I274N/S308L/Y309F); Brevundimonas diminuta [Bigley 2015]
- 1.2 mM for 4-diethyl phosphate benzaldehyde (pH 8.0); Homo sapiens [Khersonsky 2005]
- 1.2 mM for demeton-S methyl (mutant enzyme A80V/I106V/F132D/K185R/D208G/H257W/I274N/S308L/R319S, in 50 mM HEPES buffer, pH 7.5, at pH, 25°C); Flavobacterium sp. [Schofield 2010]
- 1.2 mM for diethyl 4-formylphenyl phosphate (pH and temperature not specified in the publication); Sphingobium sp. TCM1 [Bigley 2019]
- 1.2 mM for dimethyl-paraoxon (pH 8.0, 25°C, recombinant mutant H115W/R192A); Homo sapiens [Aggarwal 2016]
- 1.2 mM for dimethyl-paraoxon (pH 8.0, 25°C, recombinant wild-type enzyme); Homo sapiens [Aggarwal 2016]
- 1.2 mM for paraoxon (mutant enzyme Q192R, in 50 mM Tris-HCl with 1 mM CaCl2 (pH 7.4), at 25°C); Homo sapiens [Kanamori-Kataoka 2009]
- 1.2 mM for paraoxon (pH 8.0, 70°C, mutant enzyme Y97W/I98F/I261F); Saccharolobus solfataricus [Merone 2010]
- 1.2 mM for paraoxon (pH 8.0, temperature not specified in the publication); Homo sapiens [Bajaj 2013]
- 1.2 mM for paraoxon (wild-type, pH 8.0, 25°C); Homo sapiens [Bajaj 2014]
- 1.22 mM for methylparathion (pH 8.0, 37°C, recombinant His6-tagged wild-type OPH); Escherichia coli [Cho 2006]
- 1.3 mM for 2,6-difluorophenyl diethyl phosphate (pH 8.0); Homo sapiens [Khersonsky 2005]
- 1.3 mM for 3-nitrophenyl diethyl phosphate (pH 8.0); Homo sapiens [Khersonsky 2005]
- 1.3 mM for diethyl 2-fluorophenyl phosphate (pH and temperature not specified in the publication); Sphingobium sp. TCM1 [Bigley 2019]
- 1.3 mM for dimethyl-paraoxon (pH 8.0, 25°C, recombinant mutant H115W/R192W); Homo sapiens [Aggarwal 2016]
- 1.3 mM for paraoxon (2 mM substrate, at pH 8.0 and 37°C); Homo sapiens [Samra 2010]
- 1.3 mM for paraoxon (pH 8.0); Oryctolagus cuniculus [Aharoni 2004]
- 1.33 mM for diazoxon (recombinant wild type enzyme, in 0.1 M Tris-HCl (pH 8.5), 2 M NaCl, and 2 mM CaCl2); Homo sapiens [Stevens 2008]
- 1.35 mM for paraoxon (pH 8.0, mutant enzyme H115Q); Homo sapiens [Khersonsky 2006]
- 1.4 mM for (S)-[2-[di(propan-2-yl)amino]ethyl] O,O-diethyl phosphorothioate (pH 9.0, 30°C, recombinant mutant H254Q/H257F); Brevundimonas diminuta [Bigley 2015]
- 1.4 mM for 4-acetylphenyl (R)-2-methylpropyl methylphosphonate (pH 9.0, 30°C, recombinant mutant I106G/F132V/H254Q/H257F/S308L); Brevundimonas diminuta [Bigley 2015]
- 1.4 mM for methyl paraoxon (pH 9.0, 75°C); Sulfolobus acidocaldarius [Porzio 2007]
- 1.4 mM for paraoxon (pH 8.0); Mus musculus [Aharoni 2004]
- 1.4 mM for phenyl acetate (pH 8.0, wild-type enzyme); Homo sapiens [Brushia 2001]
- 1.42 mM for paraoxon (pH 7.4, 25°C); Homo sapiens [Park 2006]
- 1.5 mM for 4-acetylphenyl (S)-2-methylpropyl methylphosphonate (pH 9.0, 30°C, recombinant mutant A80V/F132V/K185R/H254Q/H257Y/I274N); Brevundimonas diminuta [Bigley 2015]
- 1.5 mM for 4-acetylphenyl (S)-2-methylpropyl methylphosphonate (pH 9.0, 30°C, recombinant mutant F132V/H254Q/H257F/S308L); Brevundimonas diminuta [Bigley 2015]
- 1.5 mM for paraoxon (in 50 mM Tris-HCl buffer, 10 mM CaCl2, pH 7.4); Homo sapiens [Otto 2010]
- 1.5 mM for parathion (recombinant wild-type enzyme bound to Zn2+, pH 9.0, 30°C); Brevundimonas diminuta [Aubert 2004]
- 1.56 mM for 4-diethyl phosphate acetophenone (pH 8.0); Homo sapiens [Khersonsky 2005]

Enzyme: EC 3.1.8.1: aryldialkylphosphatase.

References:
[Gonzalo 1998] Gonzalo, M.C.; Gil, F.; Hernandez, A.F.; Rodrigo, L.; Villanueva, E.; Pla, A. Human liver paraoxonase (PON1): subcellular distribution and characterization (1998), J. Biochem. Mol. Toxicol., 12, 61-69.
[Gil 1993a] Gil, F.; Pla, A.; Gonzalvo, M.C.; Hernandez, A.F.; Villanueva, E. Rat liver paraoxonase: subcellular distribution and characterization (1993), Chem. Biol. Interact., 87, 149-154.
[Hernandez 1993] Hernandez, A.F.; Pla, A.; Valenzuela, A.; Gil, F.; Villanueva, E. Characterization of paraoxonase activity in pericardial fluid: usefulness as a marker of coronary disease (1993), Chem. Biol. Interact., 87, 173-177.
[Gan 1991] Gan, K.N.; Smolen, A.; Eckerson, H.W.; La Du, B.N. Purification of human serum paraoxonase/arylesterase. Evidence for one esterase catalyzing both activities (1991), Drug Metab. Dispos., 19, 100-106.
[Smolen 1991] Smolen, A.; Eckerson, H.W.; Gan, K.N.; Hailat, N.; La Du, B.N. Characteristics of the genetically determined allozymic forms of human serum paraoxonase/arylesterase (1991), Drug Metab. Dispos., 19, 107-112.
[Little 1989] Little, J.S.; Broomfield, C.A.; Fox-Talbot, M.K.; Boucher, L.J.; MacIver, B.; Lenz, D.E. Partial characterization of an enzyme that hydrolyzes sarin, soman, tabun, and diisopropyl phosphorofluoridate (DFP) (1989), Biochem. Pharmacol., 38, 23-29.
[Mulbry 2000] Mulbry, W. Characterization of a novel organophosphorus hydrolase from Nocardiodes simplex NRRL B-24074 (2000), Microbiol. Res., 154, 285-288.
[Brushia 2001] Brushia, R.J.; Forte, T.M.; Oda, M.N.; La Du, B.N.; Bielicki, J.K. Baculovirus-mediated expression and purification of human serum paraoxonase 1A (2001), J. Lipid Res., 42, 951-958.
[Soukharev 2004] Soukharev, S.; Hammond, D.J. A fluorogenic substrate for detection of organophosphatase activity (2004), Anal. Biochem., 327, 140-148.
[Cho 2004] Cho, C.M.; Mulchandani, A.; Chen, W. Altering the substrate specificity of organophosphorus hydrolase for enhanced hydrolysis of chlorpyrifos (2004), Appl. Environ. Microbiol., 70, 4681-4685.
[Grimsley 2005] Grimsley, J.K.; Calamini, B.; Wild, J.R.; Mesecar, A.D. Structural and mutational studies of organophosphorus hydrolase reveal a cryptic and functional allosteric-binding site (2005), Arch. Biochem. Biophys., 442, 169-179.
[Aubert 2004] Aubert, S.D.; Li, Y.; Raushel, F.M. Mechanism for the hydrolysis of organophosphates by the bacterial phosphotriesterase (2004), Biochemistry, 43, 5707-5715.
[Gaidukov 2005] Gaidukov, L.; Tawfik, D.S. High affinity, stability, and lactonase activity of serum paraoxonase PON1 anchored on HDL with ApoA-I (2005), Biochemistry, 44, 11843-11854.
[Khersonsky 2005] Khersonsky, O.; Tawfik, D.S. Structure-reactivity studies of serum paraoxonase PON1 suggest that its native activity is lactonase (2005), Biochemistry, 44, 6371-6382.
[Yeung 2004] Yeung, D.T.; Josse, D.; Nicholson, J.D.; Khanal, A.; McAndrew, C.W.; Bahnson, B.J.; Lenz, D.E.; Cerasoli, D.M. Structure/function analyses of human serum paraoxonase (HuPON1) mutants designed from a DFPase-like homology model (2004), Biochim. Biophys. Acta, 1702, 67-77.
[Liu 2004] Liu, Y.H.; Liu, Y.; Chen, Z.S.; Lian, J.; Huang, X.; Chung, Y.C. Purification and characterization of a novel organophosphorus pesticide hydrolase from Penicillium lilacinum BP303 (2004), Enzyme Microb. Technol., 34, 297-303.
[Yeung 2005] Yeung, D.T.; Lenz, D.E.; Cerasoli, D.M. Analysis of active-site amino-acid residues of human serum paraoxonase using competitive substrates (2005), FEBS J., 272, 2225-2230.
[Khersonsky 2006] Khersonsky, O.; Tawfik, D.S. The histidine 115-histidine 134 dyad mediates the lactonase activity of mammalian serum paraoxonases (2006), J. Biol. Chem., 281, 7649-7656.
[Aharoni 2004] Aharoni, A.; Gaidukov, L.; Yagur, S.; Toker, L.; Silman, I.; Tawfik, D.S. Directed evolution of mammalian paraoxonases PON1 and PON3 for bacterial expression and catalytic specialization (2004), Proc. Natl. Acad. Sci. USA, 101, 482-487.
[Cho 2006] Cho, C.M.H.; Mulchandani, A.; Chen, W. Functional analysis of organophosphorus hydrolase variants with high degradation activity towards organophosphate pesticides (2006), Protein Eng. Des. Sel., 19, 99-105.
[Jackson 2006] Jackson, C.J.; Carr, P.D.; Kim, H.K.; Liu, J.W.; Herrald, P.; Mitic, N.; Schenk, G.; Smith, C.A.; Ollis, D.L. Anomalous scattering analysis of Agrobacterium radiobacter phosphotriesterase: the prominent role of iron in the heterobinuclear active site (2006), Biochem. J., 397, 501-508.
[Votchitseva 2006a] Votchitseva, Y.A.; Efremenko, E.N.; Aliev, T.K.; Varfolomeyev, S.D. Properties of hexahistidine-tagged organophosphate hydrolase (2006), Biochemistry (Moscow), 71, 167-172.
[Merone 2005] Merone, L.; Mandrich, L.; Rossi, M.; Manco, G. A thermostable phosphotriesterase from the archaeon Sulfolobus solfataricus: cloning, overexpression and properties (2005), Extremophiles, 9, 297-305.
[Park 2006] Park, C.H.; Nguyen, S.D.; Kim, M.R.; Jeong, T.S.; Sok, D.E. Differential effect of lysophospholipids on activities of human plasma paraoxonase1, either soluble or lipid-bound (2006), Lipids, 41, 371-380.
[Kanamori-Kataoka 2009] Kanamori-Kataoka, M.; Seto, Y. Paraoxonase activity against nerve gases measured by capillary electrophoresis and characterization of human serum paraoxonase (PON1) polymorphism in the coding region (Q192R) (2009), Anal. Biochem., 385, 94-100.
[Park 2008] Park, Y.J.; Yoon, S.J.; Lee, H.B. A novel thermostable arylesterase from the archaeon Sulfolobus solfataricus P1: purification, characterization, and expression (2008), J. Bacteriol., 190, 8086-8095.
[Chungjatupornchai 2008] Chungjatupornchai, W.; Fa-Aroonsawat, S. Biodegradation of organophosphate pesticide using recombinant Cyanobacteria with surface- and intracellular-expressed organophosphorus hydrolase (2008), J. Microbiol. Biotechnol., 18, 946-951.
[Stevens 2008] Stevens, R.C.; Suzuki, S.M.; Cole, T.B.; Park, S.S.; Richter, R.J.; Furlong, C.E. Engineered recombinant human paraoxonase 1 (rHuPON1) purified from Escherichia coli protects against organophosphate poisoning (2008), Proc. Natl. Acad. Sci. USA, 105, 12780-12784.
[Reeves 2008] Reeves, T.E.; Wales, M.E.; Grimsley, J.K.; Li, P.; Cerasoli, D.M.; Wild, J.R. Balancing the stability and the catalytic specificities of OP hydrolases with enhanced V-agent activities (2008), Protein Eng. Des. Sel., 21, 405-412.
[Hu 2009] Hu, X.; Jiang, X.; Lenz, D.E.; Cerasoli, D.M.; Wallqvist, A. In silico analyses of substrate interactions with human serum paraoxonase 1 (2009), Proteins, 75, 486-498.
[Samra 2010] Samra, Z.Q.; Shabir, S.; Rehmat, Z.; Zaman, M.; Nazir, A.; Dar, N.; Athar, M.A. Synthesis of cholesterol-conjugated magnetic nanoparticles for purification of human paraoxonase 1 (2010), Appl. Biochem. Biotechnol., 162, 671-686.
[Hawwa 2009] Hawwa, R.; Aikens, J.; Turner, R.J.; Santarsiero, B.D.; Mesecar, A.D. Structural basis for thermostability revealed through the identification and characterization of a highly thermostable phosphotriesterase-like lactonase from Geobacillus stearothermophilus (2009), Arch. Biochem. Biophys., 488, 109-120.
[Otto 2010] Otto, T.C.; Kasten, S.A.; Kovaleva, E.; Liu, Z.; Buchman, G.; Tolosa, M.; Davis, D.; Smith, J.R.; Balcerzak, R.; Lenz, D.E.; Cerasoli, D.M. Purification and characterization of functional human paraoxonase-1 expressed in Trichoplusia ni larvae (2010), Chem. Biol. Interact., 187, 388-392.
[Gencer 2009] Gencer, N.; Arslan, O. Purification human PON1Q192 and PON1R192 isoenzymes by hydrophobic interaction chromatography and investigation of the inhibition by metals (2009), J. Chromatogr. B, 877, 134-140.
[Carletti 2009] Carletti, E.; Jacquamet, L.; Loiodice, M.; Rochu, D.; Masson, P.; Nachon, F. Update on biochemical properties of recombinant Pseudomonas diminuta phosphotriesterase (2009), J. Enzyme Inhib. Med. Chem., 24, 1045-1055.
[Schofield 2010] Schofield, D.A.; Dinovo, A.A. Generation of a mutagenized organophosphorus hydrolase for the biodegradation of the organophosphate pesticides malathion and demeton-S (2010), J. Appl. Microbiol., 109, 548-557.
[Bayrak 2011] Bayrak, A.; Bayrak, T.; Demirpence, E.; Kilinc, K. Differential hydrolysis of homocysteine thiolactone by purified human serum (192)Q and (192)R PON1 isoenzymes (2011), J. Chromatogr. B, 879, 49-55.
[Valiyaveettil 2011b] Valiyaveettil, M.; Alamneh, Y.; Biggemann, L.; Soojhawon, I.; Farag, H.A.; Agrawal, P.; Doctor, B.P.; Nambiar, M.P. In vitro efficacy of paraoxonase 1 from multiple sources against various organophosphates (2011), Toxicol. In Vitro, 25, 905-913.
[Trovaslet-Leroy 2011] Trovaslet-Leroy, M.; Musilova, L.; Renault, F.; Brazzolotto, X.; Misik, J.; Novotny, L.; Froment, M.T.; Gillon, E.; Loiodice, M.; Verdier, L.; Masson, P.; Rochu, D.; Jun, D.; Nachon, F. Organophosphate hydrolases as catalytic bioscavengers of organophosphorus nerve agents (2011), Toxicol. Lett., 206, 14-23.
[Porzio 2007] Porzio, E.; Merone, L.; Mandrich, L.; Rossi, M.; Manco, G. A new phosphotriesterase from Sulfolobus acidocaldarius and its comparison with the homologue from Sulfolobus solfataricus (2007), Biochimie, 89, 625-636.
[Merone 2010] Merone, L.; Mandrich, L.; Porzio, E.; Rossi, M.; Müller, S.; Reiter, G.; Worek, F.; Manco, G. Improving the promiscuous nerve agent hydrolase activity of a thermostable archaeal lactonase (2010), Bioresour. Technol., 101, 9204-9212.
[Porzio 2013] Porzio, E.; Di, Gennaro, S.; Palma, A.; Manco, G. Mn2+ modulates the kinetic properties of an archaeal member of the PLL family (2013), Chem. Biol. Interact., 203, 251-256.
[Hiblot 2012a] Hiblot, J.; Gotthard, G.; Chabriere, E.; Elias, M. Structural and enzymatic characterization of the lactonase SisLac from Sulfolobus islandicus (2012), PLoS One, 7, e47028.
[Hiblot 2012b] Hiblot, J.; Gotthard, G.; Chabriere, E.; Elias, M. Characterisation of the organophosphate hydrolase catalytic activity of SsoPox (2012), Sci. Rep., 2, 779.
[Jeong 2014] Jeong, Y.S.; Choi, J.M.; Kyeong, H.H.; Choi, J.Y.; Kim, E.J.; Kim, H.S. Rational design of organophosphorus hydrolase with high catalytic efficiency for detoxifying a V-type nerve agent (2014), Biochem. Biophys. Res. Commun., 449, 263-267.
[Bajaj 2014] Bajaj, P.; Aggarwal, G.; Tripathy, R.K.; Pande, A.H. Interplay between amino acid residues at positions 192 and 115 in modulating hydrolytic activities of human paraoxonase 1 (2014), Biochimie, 105, 202-210.
[Bzdrenga 2014] Bzdrenga, J.; Hiblot, J.; Gotthard, G.; Champion, C.; Elias, M.; Chabriere, E. SacPox from the thermoacidophilic crenarchaeon Sulfolobus acidocaldarius is a proficient lactonase (2014), BMC Res. Notes, 7, 333.
[Bajaj 2013] Bajaj, P.; Tripathy, R.K.; Aggarwal, G.; Pande, A.H. Characterization of human paraoxonase 1 variants suggest that His residues at 115 and 134 positions are not always needed for the lactonase/arylesterase activities of the enzyme (2013), Protein Sci., 22, 1799-1807.
[Hiblot 2015] Hiblot, J.; Bzdrenga, J.; Champion, C.; Chabriere, E.; Elias, M. Crystal structure of VmoLac, a tentative quorum quenching lactonase from the extremophilic crenarchaeon Vulcanisaeta moutnovskia (2015), Sci. Rep., 5, 8372.
[Bigley 2015] Bigley, A.N.; Mabanglo, M.F.; Harvey, S.P.; Raushel, F.M. Variants of phosphotriesterase for the enhanced detoxification of the chemical warfare agent VR (2015), Biochemistry, 54, 5502-5512 .
[Bigley 2018] Bigley, A.N.; Narindoshvili, T.; Xiang, D.F.; Raushel, F.M. Multiple reaction products from the hydrolysis of chiral and prochiral organophosphate substrates by the phosphotriesterase from Sphingobium sp. TCM1 (2018), Biochemistry, 57, 1842-1846 .
[Bigley 2019] Bigley, A.N.; Xiang, D.F.; Narindoshvili, T.; Burgert, C.W.; Hengge, A.C.; Raushel, F.M. Transition State Analysis of the Reaction Catalyzed by the Phosphotriesterase from Sphingobium sp. TCM1 (2019), Biochemistry, 58, 1246-1259 .
[Del Giudice 2016] Del Giudice, I.; Coppolecchia, R.; Merone, L.; Porzio, E.; Carusone, T.M.; Mandrich, L.; Worek, F.; Manco, G. An efficient thermostable organophosphate hydrolase and its application in pesticide decontamination (2016), Biotechnol. Bioeng., 113, 724-734 .
[Aggarwal 2016] Aggarwal, G.; Prajapati, R.; Tripathy, R.K.; Bajaj, P.; Iyengar, A.R.; Sangamwar, A.T.; Pande, A.H. Toward understanding the catalytic mechanism of human paraoxonase 1 site-specific mutagenesis at position 192 (2016), PLoS ONE, 11, e0147999 .
[Yun 2017] Yun, H.; Yu, J.; Kim, S.; Lee, N.; Lee, J.; Lee, S.; Kim, N.D.; Yu, C.; Rho, J. Expression and purification of biologically active recombinant human paraoxonase 1 from a Drosophila S2 stable cell line (2017), Protein Expr. Purif., 131, 34-41 .